Reaction: 1-acylglycerol (22:6(4Z,7Z,10Z,13Z,16Z,19Z)) + H2O = (4Z,7Z,10Z,13Z,16Z,19Z)-docosahexaenoate + glycerol
Not balanced or not checked.
Compounds:
- 1-acylglycerol (22:6(4Z,7Z,10Z,13Z,16Z,19Z)) (MNXM1093337; biggM:mag226n3)
- H2O (WATER; mnx:WATER), H2O, charge 0, SMILES [H]O[H]
- (4Z,7Z,10Z,13Z,16Z,19Z)-docosahexaenoate (MNXM7161; chebi:77016), C22H31O2, charge -1, SMILES CC/C=C\C/C=C\C/C=C\C/C=C\C/C=C\C/C=C\CCC(=O)[O-]
- glycerol (MNXM89612; chebi:17754), C3H8O3, charge 0, SMILES OCC(O)CO

The same reaction in each source database:
- BiGG: Glycerol + H+ + Cervonic acid, C22:6 n-3 = H2O H2O + 1-acylglycerol (22:6(4Z,7Z,10Z,13Z,16Z,19Z))

Names: 1-acylglycerol acylhydrolase (22:6(4Z,7Z,10Z,13Z,16Z,19Z))

Source identifiers: BiGG MAGAH2264Z7Z10Z13Z16Z19Z_c
MetaNetX MNXR159527
